MNXR172203: aklavinone 7-L-rhodosaminyltransferase

Reaction: dTDP-2-deoxyfucose (MNXM1099680) + epsilon-rhodomycinone (MNXM6478) = 2-Deoxyfucosyl-epsilon-rhodomycinone (MNXM1099683) + dTDP (MNXM152)
Not balanced or not checked.
Compounds:
- dTDP-2-deoxyfucose (MNXM1099680; sabiorkM:30110)
- epsilon-rhodomycinone (MNXM6478; chebi:75291), C22H20O9, charge 0, SMILES CC[C@@]1(O)C[C@H](O)C2=C(C(O)=C3C(=O)C4=C(C(=O)C3=C2O)C(O)=CC=C4)[C@H]1C(=O)OC
- 2-Deoxyfucosyl-epsilon-rhodomycinone (MNXM1099683; sabiorkM:30113)
- dTDP (MNXM152; chebi:58369), C10H13N2O11P2, charge -3, SMILES CC1=CN([C@H]2C[C@H](O)[C@@H](COP(=O)([O-])OP(=O)([O-])[O-])O2)C(=O)NC1=O
EC numbers: 2.4.1.326 (aklavinone 7-L-rhodosaminyltransferase)

The same reaction in each source database:
- SABIO-RK 14315: epsilon-Rhodomycinone + dTDP-2-deoxyfucose = dTDP + 2-Deoxyfucosyl-epsilon-rhodomycinone
